Reaction: 34a-Deoxy-rifamycin W (MNXM730966) = Proansamycin X (MNXM740235)
Not balanced or not checked.
Compounds:
- 34a-Deoxy-rifamycin W (MNXM730966; chebi:34349), C35H45NO10, charge 0, SMILES CC1=C(O)C2=C3C(=O)C=C(NC(=O)/C(C)=C\C=C\[C@H](C)[C@H](O)[C@@H](C)[C@@H](O)[C@@H](C)[C@H](O)[C@H](C)[C@@H](O)[C@@H](C)/C=C(\C)C2=O)C(=O)C3=C1O
- Proansamycin X (MNXM740235; keggC:C12176), C35H47NO10, charge 0, SMILES C/C1=C/C=C/[C@H](C)[C@H](O)[C@@H](C)[C@@H](O)[C@@H](C)[C@H](O)[C@H](C)[C@@H](O)[C@@H](C)/C=C(\C)C(=O)C2=C(O)C(C)C(O)C3=C2C(=O)C=C(NC1=O)C3=O

The same reaction in each source database:
- KEGG: Proansamycin X <=> 34a-Deoxy-rifamycin W
- ModelSEED: Proansamycin X = 3 H+ + 34a-Deoxy-rifamycin W
- ModelSEED: Proansamycin X = 3 H+ + 34alpha-deoxy-rifamycin W

Names: R06599; RXN-9605.c

Source identifiers: KEGG R06599, ModelSEED rxn04451, ModelSEED rxn25699
MetaNetX MNXR149639
